EC 3.2.1.18: exo-alpha-sialidase (BRENDA) (part 20 of 21)
Reaction: colominic acid + H2O = sialic acid + lactose

Names used (continued):
- NA1; Glutamicibacter nicotianae [Abrashev 2005]
- NA2; Glutamicibacter nicotianae [Abrashev 2005]
- NAN1; Clostridium perfringens [Newstead 2004]
- NanA; Streptococcus pneumoniae [Xu 2008, Hsiao 2009, Parker 2009]
- NanA (isoform); Streptococcus pneumoniae [McCombs 2016]
- NANase; Saccharomyces boulardii (nom. inval.) [Sakarya 2014]
- NanB; Streptococcus pneumoniae [Burnaugh 2008]
- NanC (isoform); Streptococcus pneumoniae [McCombs 2016]
- NanH; Corynebacterium diphtheriae [Kim 2010]
- NanH (isoform); Clostridium perfringens [Li 2014]
- NanI; Clostridium perfringens [Newstead 2008]
- NanI (isoform); Clostridium perfringens [Li 2014]
- NanI (major sialidase in Clostridium perfringens); Clostridium perfringens [Chiarezza 2009]
- NanICD; Clostridium perfringens [Lee 2017]
- NanJ; Clostridium perfringens [Chiarezza 2009]
- NanJ (isoform); Clostridium perfringens [Li 2014]
- NanPs; Pseudomonas aeruginosa [Hsiao 2009]
- Neu; Mus musculus, Homo sapiens [Wang 2004]
- NEU1; Homo sapiens, Mus musculus [Magesh 2008, Nan 2007, Bonten 2009, Seyrantepe 2010, Wang 2009b, Bonardi 2014a]
- NEU1 (isoform); Homo sapiens [Magesh 2009, Cross 2012, Hunter 2018]
- NEU2; Homo sapiens [Arioka 2010, Li 2011a, Khedri 2012, Mozzi 2012]
- NEU2 (isoform); Homo sapiens [Magesh 2009, Hunter 2018]
- Neu3; Homo sapiens [Ha 2004, Yamaguchi 2006, Nan 2007, Jin 2008, Wang 2009b, Sandbhor 2011, Albohy 2010, Albohy 2015, Bonardi 2014b, Paolini 2017, Hata 2015]
- Neu3 (isoform); Homo sapiens [Magesh 2009, Cross 2012, Hunter 2018]
- Neu3a (isoform); Oreochromis niloticus [Chigwechokha 2014]
- Neu3d (isoform); Oreochromis niloticus [Chigwechokha 2014]
- Neu3e (isoform); Oreochromis niloticus [Chigwechokha 2014]
- NEU4; Homo sapiens, Oryzias latipes [Monti 2004, Shiozaki 2014]
- NEU4 (isoform); Homo sapiens [Magesh 2009, Hunter 2018]
- NEU4 long; Homo sapiens [Bigi 2010]
- NEU4 short; Homo sapiens [Bigi 2010]
- NEU4L; Homo sapiens [Bigi 2013]
- Neu4L sialidase; Homo sapiens [Hasegawa 2007]
- neuramindase; Homo sapiens [Magesh 2009]
- neuraminidase; influenza B virus, Mus musculus, Homo sapiens, Trichomonas vaginalis, Arthrobacter sp., Clostridium perfringens, Paenarthrobacter ureafaciens, Vibrio cholerae serotype O1, Corynebacterium diphtheriae, Corynebacterium ulcerans, Paeniclostridium sordellii, Glutamicibacter nicotianae, Streptococcus sp., Clostridium chauvoei, Pasteurella multocida, Micromonospora viridifaciens, Erysipelothrix rhusiopathiae, influenza A virus, Pseudomonas aeruginosa, Streptococcus pneumoniae, unidentified influenza virus, Mumps orthorubulavirus, Influenza A virus (A/Brisbane/59/2007(H1N1)), Avian orthoavulavirus 1, Mammalian orthorubulavirus 5, Aeromonas sp., Saccharomyces boulardii (nom. inval.), Bacteroides thetaiotaomicron, H7N9 subtype, Treponema denticola, Vibrio cholerae, Salmonella enterica subsp. enterica serovar Typhimurium, Akkermansia muciniphila, influenza A virus H1N1, influenza A virus H5N1 [Katinger 2004a, Wang 2004, Abrashev 2000, de Barros 2003, Johansson 2003, Lukong 2001, Hsiao 2009, DUrsi 2009, Ryu 2010, Nguyen 2010, Santos-Lopez 2009, Mercader 2010, Parker 2009, Sung 2010, Baz 2010, Hurt 2009, Gong 2009, Tanaka 2010, Cui 2010, Jahangir 2010, Liu 2011, Estevez 2011, Mohan 2010, Raab 2011, Tsurudome 2011]
- neuraminidase; further papers [Yang 2011, Wu 2010, Li 2011b, Engibarov 2015, Sakarya 2014, Cheng 2014, Park 2013, Kim 2014, Wu 2013, Naumov 2013, Albohy 2015, von Grafenstein 2015, Fujisaki 2013, Halbherr 2015, Kurniyati 2013, Khedri 2012, Nishikawa 2012, Bonardi 2014a, Yang 2014, Gerlach 2012, Onsirisakul 2014, Hunter 2018, Gattu 2017, Tu 2018, Lee 2017]
- neuraminidase; further papers [McCombs 2016, Huang 2015, Du 2018, Lloren 2019, Prevato 2015, Pokorna 2018]
- neuraminidase 1; Mus musculus, influenza A virus [Seyrantepe 2010, Baek 2015]
- neuraminidase 2; Homo sapiens [Arioka 2010]
- neuraminidase 3; Homo sapiens [Albohy 2010]
- neuraminidase swine influenza virus [Wang 2009a]
- neuraminidase-1; Homo sapiens [Bonten 2009]
- PA2794; Pseudomonas aeruginosa [Xu 2009]
- SiaBb1; Bifidobacterium bifidum [Ashida 2018]
- sialidase; Clostridium perfringens, Paenarthrobacter ureafaciens, Vibrio cholerae serotype O1, Crassostrea virginica, Mus musculus, Homo sapiens, Cricetulus griseus, Patiria pectinifera, Trichomonas vaginalis, Arthrobacter sp., Corynebacterium diphtheriae, Corynebacterium ulcerans, Paeniclostridium sordellii, Glutamicibacter nicotianae, Streptococcus sp., Clostridium chauvoei, Pasteurella multocida, Micromonospora viridifaciens, Erysipelothrix rhusiopathiae, influenza A virus, Entamoeba histolytica, Trypanosoma evansi, influenza B virus, Salmonella enterica subsp. enterica serovar Typhimurium, Streptococcus pneumoniae, Siphoviridae, Aeromonas sp., Aspergillus fumigatus, Bacteroides thetaiotaomicron, Trypanosoma rangeli, Oreochromis niloticus, Vibrio cholerae [Inoue 2001, Wang 2004, Burg 2001, Muething 2001, Iriyama 2000, Abrashev 2000, de Barros 2003, Mizan 2000, Lukong 2001, Nok 2003a, Nok 2003b, Uchihara 2010, Magesh 2009, Nguyen 2010, Bigi 2010, Mochalova 2010, Chiarezza 2009, Kim 2010, Bonten 2009, Wang 2009b, Tanaka 2010, Cao 2009, Bull 2010, Sandbhor 2011, Engibarov 2015]
- sialidase; further papers [Li 2014, Yeung 2013, Cheng 2014, Park 2013, Zeuner 2014, Chigwechokha 2014, Bigi 2013, Cross 2012, Bueren-Calabuig 2014, Halbherr 2015, Khedri 2012, Bonardi 2014a, Bonardi 2014b, Mozzi 2012, Sultana 2014]
- sialidase 4; Oryzias latipes [Shiozaki 2014]
- sialidase II; Clostridium perfringens [Frank 2008]
- sialidase Neu2; Homo sapiens [Chavas 2005]
- sialidase-2; Homo sapiens [Magesh 2006]
- sialidase-3; Homo sapiens [Yoshizumi 2007]
- sialidase-4; Homo sapiens [Magesh 2006]
- sialidase/neuraminidase mutant F129A; Pseudomonas aeruginosa [Xu 2009]
- sialyl hydrolase; Bifidobacterium bifidum [Ashida 2018]
- TcTS; Trypanosoma cruzi [Amaya 2004, Neres 2007, Agusti 2007]
- TDE0471; Treponema denticola [Kurniyati 2013]
- Tr6; Trypanosoma rangeli [Zeuner 2014]
- trans-sialidase; Trypanosoma cruzi, Homo sapiens [Amaya 2004, Neres 2007, Agusti 2007, Aksenov 2007, Blume 2007, Arioka 2010, Carvalho 2010, Harrison 2011]
- trans-sialidase 1; Trypanosoma congolense [Kim 2011]
- TSia; Trypanosoma cruzi [Blume 2007]
- VCNA; Vibrio cholerae serotype O1 [Hinou 2005]

References:
[Katinger 2004a] Katinger, D.; Romanova, J.; Ferko, B.; Fekete, H.; Egorov, A. Effect of a single mutation in neuraminidase on the properties of Influenza B virus isolates (2004), Arch. Virol., 149, 173-181.
[Inoue 2001] Inoue, S.; Lin, S.L.; Inoue, Y.; Groves, D.R.; Thomson, R.J.; von Itzstein, M.; Pavlova, N.V.; Li, S.C.; Li, Y.T. A unique sialidase that cleaves the Neu5Gcalpha2->5-OglycolylNeu5Gc linkage: comparison of its specificity with that of three microbial sialidases toward four sialic acid dimers (2001), Biochem. Biophys. Res. Commun., 280, 104-109.
[Wang 2004] Wang, P.; Zhang, J.; Bian, H.; Wu, P.; Kuvelkar, R.; Kung, T.T.; Crawley, Y.; Egan, R.W.; Billah, M.M. Induction of lysosomal and plasma membrane-bound sialidases in human T-cells via T-cell receptor (2004), Biochem. J., 380, 425-433.
[Burg 2001] Burg, M.; Muthing, J. Characterization of cytosolic sialidase from Chinese hamster ovary cells: part I: cloning and expression of soluble sialidase in Escherichia coli (2001), Carbohydr. Res., 330, 335-346.
[Muething 2001] Muething, J.; Burg, M. Characterization of cytosolic sialidase from Chinese hamster ovary cells: part II. Substrate specificity for gangliosides (2001), Carbohydr. Res., 330, 347-356.
[Iriyama 2000] Iriyama, N.; Takeuchi, N.; Shiraishi, T.; Izumi, K.; Sawada, M.T.; Takahashi, N.; Furuhata, K.; Ogura, H.; Uda, Y. Enzymatic properties of sialidase from the ovary of the starfish, Asterina pectinifera (2000), Comp. Biochem. Physiol. B, 126, 561-569.
[Abrashev 2000] Abrashev, I.; Dulguerova, G. Neuraminidases (sialidases) from bacterial origin (2000), Exp. Pathol. Parasitol., 4, 35-40.
[de Barros 2003] de Barros, J.F., Jr.; Sales Alviano, D.; da Silva, M.H.; Dutra Wigg, M.; Sales Alviano, C.; Schauer, R.; dos Santos Silva Couceiro, J.N. Characterization of sialidase from an influenza A (H3N2) virus strain: kinetic parameters and substrate specificity (2003), Intervirology, 46, 199-206.
[Mizan 2000] Mizan, S.; Henk, A.; Stallings, A.; Maier, M.; Lee, M.D. Cloning and characterization of sialidases with 2-6' and 2-3' sialyl lactose specificity from Pasteurella multocida (2000), J. Bacteriol., 182, 6874-6883.
[Johansson 2003] Johansson, B.E.; Brett, I.C. Variation in the divalent cation requirements of influenza A virus N2 neuraminidases (2003), J. Biochem., 134, 345-352.
[Lukong 2001] Lukong, K.E.; Seyrantepe, V.; Landry, K.; Trudel, S.; Ahmad, A.; Gahl, W.A.; Lefrancois, S.; Morales, C.R.; Pshezhetsky, A.V. Intracellular distribution of lysosomal sialidase is controlled by the internalization signal in its cytoplasmic tail (2001), J. Biol. Chem., 276, 46172-46181.
[Nok 2003a] Nok, A.J.; Rivera, W. Characterization of sialidase from Entamoaeba hystolitica and possible pathogenic role in amebiasis (2003), Parasitol. Res., 89, 302-307.
[Amaya 2004] Amaya, M.F.; Watts, A.G.; Damager, I.; Wehenkel, A.; Nguyen, T.; Buschiazzo, A.; Paris, G.; Frasch, A.C.; Withers, S.G.; Alzari, P.M. Structural insights into the catalytic mechanism of Trypanosoma cruzi trans-sialidase (2004), Structure, 12, 775-784.
[Nok 2003b] Nok, A.J.; Nzelibe, H.C.; Yako, S.K. Trypanosoma evansi sialidase: surface localization, properties and hydrolysis of ghost red blood cells and brain cells-implications in trypanosomiasis (2003), Z. Naturforsch. C, 58, 594-601.
[Newstead 2004] Newstead, S.; Chien, C.H.; Taylor, M.; Taylor, G. Crystallization and atomic resolution X-ray diffraction of the catalytic domain of the large sialidase, nanI, from Clostridium perfringens (2004), Acta Crystallogr. Sect. D, 60, 2063-2066.
[Hinou 2005] Hinou, H.; Kurogochi, M.; Shimizu, H.; Nishimura, S. Characterization of Vibrio cholerae neuraminidase by a novel mechanism-based fluorescent labeling reagent (2005), Biochemistry, 44, 11669-11675.
[Monti 2004] Monti, E.; Bassi, M.T.; Bresciani, R.; Civini, S.; Croci, G.L.; Papini, N.; Riboni, M.; Zanchetti, G.; Ballabio, A.; Preti, A.; Tettamanti, G.; Venerando, B.; Borsani, G. Molecular cloning and characterization of NEU4, the fourth member of the human sialidase gene family (2004), Genomics, 83, 445-453.
[Abrashev 2005] Abrashev, I.; Dulguerova, G.; Dolashka-Angelova, P.; Voelter, W. Purification and characterization of a novel sialidase from a strain of Arthrobacter nicotianae (2005), J. Biochem., 137, 365-371.
[Chavas 2005] Chavas, L.M.; Tringali, C.; Fusi, P.; Venerando, B.; Tettamanti, G.; Kato, R.; Monti, E.; Wakatsuki, S. Crystal structure of the human cytosolic sialidase Neu2. Evidence for the dynamic nature of substrate recognition (2005), J. Biol. Chem., 280, 469-475.
[Ha 2004] Ha, K.T.; Lee, Y.C.; Cho, S.H.; Kim, J.K.; Kim, C.H. Molecular characterization of membrane type and ganglioside-specific sialidase (Neu3) expressed in E. coli (2004), Mol. Cell, 17, 267-273.
[Yamaguchi 2006] Yamaguchi, K.; Hata, K.; Wada, T.; Moriya, S.; Miyagi, T. Epidermal growth factor-induced mobilization of a ganglioside-specific sialidase (NEU3) to membrane ruffles (2006), Biochem. Biophys. Res. Commun., 346, 484-490.
[Neres 2007] Neres, J.; Bonnet, P.; Edwards, P.N.; Kotian, P.L.; Buschiazzo, A.; Alzari, P.M.; Bryce, R.A.; Douglas, K.T. Benzoic acid and pyridine derivatives as inhibitors of Trypanosoma cruzi trans-sialidase (2007), Bioorg. Med. Chem., 15, 2106-2119.
[Agusti 2007] Agusti, R.; Giorgi, M.E.; Mendoza, V.M.; Gallo-Rodriguez, C.; de Lederkremer, R.M. Comparative rates of sialylation by recombinant trans-sialidase and inhibitor properties of synthetic oligosaccharides from Trypanosoma cruzi mucins-containing galactofuranose and galactopyranose (2007), Bioorg. Med. Chem., 15, 2611-2616.
[Magesh 2008] Magesh, S.; Moriya, S.; Suzuki, T.; Miyagi, T.; Ishida, H.; Kiso, M. Design, synthesis, and biological evaluation of human sialidase inhibitors. Part 1: selective inhibitors of lysosomal sialidase (NEU1) (2008), Bioorg. Med. Chem. Lett., 18, 532-537.
[Aksenov 2007] Aksenov, D.V.; Kaplun, V.V.; Tertov, V.V.; Sobenin, I.A.; Orekhov, A.N. Effect of plant extracts on trans-sialidase activity in human blood plasma (2007), Bull. Exp. Biol. Med., 143, 46-50.
[Blume 2007] Blume, A.; Neubacher, B.; Thiem, J.; Peters, T. Donor substrate binding to trans-sialidase of Trypanosoma cruzi as studied by STD NMR (2007), Carbohydr. Res., 342, 1904-1909.
[Hasegawa 2007] Hasegawa, T.; Sugeno, N.; Takeda, A.; Matsuzaki-Kobayashi, M.; Kikuchi, A.; Furukawa, K.; Miyagi, T.; Itoyama, Y. Role of Neu4L sialidase and its substrate ganglioside GD3 in neuronal apoptosis induced by catechol metabolites (2007), FEBS Lett., 581, 406-412.
[Burnaugh 2008] Burnaugh, A.M.; Frantz, L.J.; King, S.J. Growth of Streptococcus pneumoniae on human glycoconjugates is dependent upon the sequential activity of bacterial exoglycosidases (2008), J. Bacteriol., 190, 221-230.
[Nan 2007] Nan, X.; Carubelli, I.; Stamatos, N.M. Sialidase expression in activated human T lymphocytes influences production of IFN-gamma (2007), J. Leukoc. Biol., 81, 284-296.
[Magesh 2006] Magesh, S.; Suzuki, T.; Miyagi, T.; Ishida, H.; Kiso, M. Homology modeling of human sialidase enzymes NEU1, NEU3 and NEU4 based on the crystal structure of NEU2: hints for the design of selective NEU3 inhibitors (2006), J. Mol. Graph. Model., 25, 196-207.
[Yoshizumi 2007] Yoshizumi, S.; Suzuki, S.; Hirai, M.; Hinokio, Y.; Yamada, T.; Yamada, T.; Tsunoda, U.; Aburatani, H.; Yamaguchi, K.; Miyagi, T.; Oka, Y. Increased hepatic expression of ganglioside-specific sialidase, NEU3, improves insulin sensitivity and glucose tolerance in mice (2007), Metab. Clin. Exp., 56, 420-429.
[Xu 2008] Xu, G.; Li, X.; Andrew, P.W.; Taylor, G.L. Structure of the catalytic domain of Streptococcus pneumoniae sialidase NanA (2008), Acta Crystallogr. Sect. F, 64, 772-775.
[Jin 2008] Jin, U.H.; Ha, K.T.; Kim, K.W.; Chang, Y.C.; Lee, Y.C.; Ko, J.H.; Kim, C.H. Membrane type sialidase inhibits the megakaryocytic differentiation of human leukemia K562 cells (2008), Biochim. Biophys. Acta, 1780, 757-763.
[Newstead 2008] Newstead, S.L.; Potter, J.A.; Wilson, J.C.; Xu, G.; Chien, C.H.; Watts, A.G.; Withers, S.G.; Taylor, G.L. The structure of Clostridium perfringens NanI sialidase and its catalytic intermediates (2008), J. Biol. Chem., 283, 9080-9088.
[Frank 2008] Frank, J.E.; Thompson, V.P.; Brown, M.P.; Sandy, J.D. Removal of O-linked and N-linked oligosaccharides is required for optimum detection of NITEGE neoepitope on ADAMTS4-digested fetal aggrecans: implications for specific N-linked glycan-dependent aggrecanolysis at Glu373-Ala374 (2008), Osteoarthritis Cartilage, 17, 777-781.
[Uchihara 2010] Uchihara, T.; Ohashi, K.; Kitagawa, M.; Kurata, M.; Nakamura, A.; Hirokawa, K.; Kasuga, T.; Kobayashi, T. Sialidosis type I carrying V217M/G243R mutations in lysosomal sialidase: an autopsy study demonstrating terminal sialic acid in lysosomal lamellar inclusions and cerebellar dysplasia (2010), Acta Neuropathol., 119, 135-145.
[Hsiao 2009] Hsiao, Y.S.; Parker, D.; Ratner, A.J.; Prince, A.; Tong, L. Crystal structures of respiratory pathogen neuraminidases (2009), Biochem. Biophys. Res. Commun., 380, 467-471.
[DUrsi 2009] DUrsi, P.; Chiappori, F.; Merelli, I.; Cozzi, P.; Rovida, E.; Milanesi, L. Virtual screening pipeline and ligand modelling for H5N1 neuraminidase (2009), Biochem. Biophys. Res. Commun., 383, 445-449.
[Wang 2009a] Wang, S.Q.; Du, Q.S.; Huang, R.B.; Zhang, D.W.; Chou, K.C. Insights from investigating the interaction of oseltamivir (Tamiflu) with neuraminidase of the 2009 H1N1 swine flu virus (2009), Biochem. Biophys. Res. Commun., 386, 432-436.
[Ryu 2010] Ryu, Y.B.; Kim, J.H.; Park, S.J.; Chang, J.S.; Rho, M.C.; Bae, K.H.; Park, K.H.; Lee, W.S. Inhibition of neuraminidase activity by polyphenol compounds isolated from the roots of Glycyrrhiza uralensis (2010), Bioorg. Med. Chem. Lett., 20, 971-974.
[Magesh 2009] Magesh, S.; Savita, V.; Moriya, S.; Suzuki, T.; Miyagi, T.; Ishida, H.; Kiso, M. Human sialidase inhibitors: design, synthesis, and biological evaluation of 4-acetamido-5-acylamido-2-fluoro benzoic acids (2009), Bioorg. Med. Chem., 17, 4595-4603.
[Arioka 2010] Arioka, S.; Sakagami, M.; Uematsu, R.; Yamaguchi, H.; Togame, H.; Takemoto, H.; Hinou, H.; Nishimura, S. Potent inhibitor scaffold against Trypanosoma cruzi trans-sialidase (2010), Bioorg. Med. Chem., 18, 1633-1640.
[Carvalho 2010] Carvalho, I.; Andrade, P.; Campo, V.L.; Guedes, P.M.; Sesti-Costa, R.; Silva, J.S.; Schenkman, S.; Dedola, S.; Hill, L.; Rejzek, M.; Nepogodiev, S.A.; Field, R.A. Click chemistry synthesis of a library of 1,2,3-triazole-substituted galactose derivatives and their evaluation against Trypanosoma cruzi and its cell surface trans-sialidase (2010), Bioorg. Med. Chem., 18, 2412-2427.
[Nguyen 2010] Nguyen, P.H.; Nguyen, T.N.; Kang, K.W.; Ndinteh, D.T.; Mbafor, J.T.; Kim, Y.R.; Oh, W.K. Prenylated pterocarpans as bacterial neuraminidase inhibitors (2010), Bioorg. Med. Chem., 18, 3335-3344.
[Santos-Lopez 2009] Santos-Lopez, G.; Scior, T.; Borraz-Argueello, M.d.e.l..T.; Vallejo-Ruiz, V.; Herrera-Camacho, I.; Tapia-Ramirez, J.; Reyes-Leyva, J. Structure-function analysis of two variants of mumps virus hemagglutinin-neuraminidase protein (2009), Braz. J. Infect. Dis., 13, 24-34.
[Mercader 2010] Mercader, A.G.; Pomilio, A.B. QSAR study of flavonoids and biflavonoids as influenza H1N1 virus neuraminidase inhibitors (2010), Eur. J. Med. Chem., 45, 1724-1730.
[Bigi 2010] Bigi, A.; Morosi, L.; Pozzi, C.; Forcella, M.; Tettamanti, G.; Venerando, B.; Monti, E.; Fusi, P. Human sialidase NEU4 long and short are extrinsic proteins bound to outer mitochondrial membrane and the endoplasmic reticulum, respectively (2010), Glycobiology, 20, 148-157.
[Mochalova 2010] Mochalova, L.; Bright, R.; Xu, X.; Korchagina, E.; Chinarev, A.; Bovin, N.; Klimov, A. Shift in oligosaccharide specificities of hemagglutinin and neuraminidase of influenza B viruses resistant to neuraminidase inhibitors (2010), Glycoconj. J., 27, 321-327.
[Parker 2009] Parker, D.; Soong, G.; Planet, P.; Brower, J.; Ratner, A.J.; Prince, A. The NanA neuraminidase of Streptococcus pneumoniae is involved in biofilm formation (2009), Infect. Immun., 77, 3722-3730.
[Chiarezza 2009] Chiarezza, M.; Lyras, D.; Pidot, S.J.; Flores-Diaz, M.; Awad, M.M.; Kennedy, C.L.; Cordner, L.M.; Phumoonna, T.; Poon, R.; Hughes, M.L.; Emmins, J.J.; Alape-Giron, A.; Rood, J.I. The NanI and NanJ sialidases of Clostridium perfringens are not essential for virulence (2009), Infect. Immun., 77, 4421-4428.
[Sung 2010] Sung, J.C.; Van Wynsberghe, A.W.; Amaro, R.E.; Li, W.W.; McCammon, J.A. Role of secondary sialic acid binding sites in influenza N1 neuraminidase (2010), J. Am. Chem. Soc., 132, 2883-2885.
[Kim 2010] Kim, S.; Oh, D.B.; Kwon, O.; Kang, H.A. Identification and functional characterization of the NanH extracellular sialidase from Corynebacterium diphtheriae (2010), J. Biochem., 147, 523-533.
[Bonten 2009] Bonten, E.J.; Campos, Y.; Zaitsev, V.; Nourse, A.; Waddell, B.; Lewis, W.; Taylor, G.; dAzzo, A. Heterodimerization of the sialidase NEU1 with the chaperone protective protein/cathepsin A prevents its premature oligomerization (2009), J. Biol. Chem., 284, 28430-28441.
[Seyrantepe 2010] Seyrantepe, V.; Iannello, A.; Liang, F.; Kanshin, E.; Jayanth, P.; Samarani, S.; Szewczuk, M.R.; Ahmad, A.; Pshezhetsky, A.V. Regulation of phagocytosis in macrophages by neuraminidase 1 (2010), J. Biol. Chem., 285, 206-215.
[Baz 2010] Baz, M.; Abed, Y.; Simon, P.; Hamelin, M.E.; Boivin, G. Effect of the neuraminidase mutation H274Y conferring resistance to oseltamivir on the replicative capacity and virulence of old and recent human influenza A(H1N1) viruses (2010), J. Infect. Dis., 201, 740-745.
[Xu 2009] Xu, G.; Ryan, C.; Kiefel, M.J.; Wilson, J.C.; Taylor, G.L. Structural studies on the Pseudomonas aeruginosa sialidase-like enzyme PA2794 suggest substrate and mechanistic variations (2009), J. Mol. Biol., 386, 828-840.
[Wang 2009b] Wang, J.; Wu, G.; Miyagi, T.; Lu, Z.H.; Ledeen, R.W. Sialidase occurs in both membranes of the nuclear envelope and hydrolyzes endogenous GD1a (2009), J. Neurochem., 111, 547-554.
[Hurt 2009] Hurt, A.C.; Holien, J.K.; Parker, M.; Kelso, A.; Barr, I.G. Zanamivir-resistant influenza viruses with a novel neuraminidase mutation (2009), J. Virol., 83, 10366-10373.
[Gong 2009] Gong, K.; Li, L.; Wang, J.F.; Cheng, F.; Wei, D.Q.; Chou, K.C. Binding mechanism of H5N1 influenza virus neuraminidase with ligands and its implication for drug design (2009), Med. Chem., 5, 242-249.
[Tanaka 2010] Tanaka, M.; Sun, B.; Tezuka, K.; Fujisawa, J.; Tanaka, Y.; Hoshino, H.; Miwa, M. Neuraminidase enhances the initial steps of human T-cell leukemia virus type 1 replication (2010), Microbes Infect., 12, 119-125.
[Cao 2009] Cao, H.; Li, Y.; Lau, K.; Muthana, S.; Yu, H.; Cheng, J.; Chokhawala, H.A.; Sugiarto, G.; Zhang, L.; Chen, X. Sialidase substrate specificity studies using chemoenzymatically synthesized sialosides containing C5-modified sialic acids (2009), Org. Biomol. Chem., 7, 5137-5145.
[Cui 2010] Cui, Y.; Jiao, Z.; Gong, J.; Yu, Q.; Zheng, X.; Quan, J.; Luo, M.; Yang, Z. Development of new stereodiverse diaminocyclitols as inhibitors of influenza virus neuraminidase (2010), Org. Lett., 12, 4-7.
[Bull 2010] Bull, J.J.; Vimr, E.R.; Molineux, I.J. A tale of tails: Sialidase is key to success in a model of phage therapy against K1-capsulated Escherichia coli (2010), Virology, 398, 79-86.
[Jahangir 2010] Jahangir, A.; Ruenphet, S.; Shoham, D.; Okamura, M.; Nakamaura, M.; Takehara, K. Haemagglutinin and neuraminidase characterization of low pathogenic H5 and H7 avian influenza viruses isolated from Northern pintails (Anas acuta) in Japan, with special reference to genomic and biogeographical aspects (2010), Virus Genes, 40, 94-105.
[Kim 2011] Kim, S.; Oh, D.B.; Kang, H.A.; Kwon, O. Features and applications of bacterial sialidases (2011), Appl. Microbiol. Biotechnol., 91, 1-15.
[Sandbhor 2011] Sandbhor, M.S.; Soya, N.; Albohy, A.; Zheng, R.B.; Cartmell, J.; Bundle, D.R.; Klassen, J.S.; Cairo, C.W. Substrate recognition of the membrane-associated sialidase NEU3 requires a hydrophobic aglycone (2011), Biochemistry, 50, 6753-6762.
[Liu 2011] Liu, Y.; Jing, F.; Xu, Y.; Xie, Y.; Shi, F.; Fang, H.; Li, M.; Xu, W. Design, synthesis and biological activity of thiazolidine-4-carboxylic acid derivatives as novel influenza neuraminidase inhibitors (2011), Bioorg. Med. Chem., 19, 2342-2348.
[Albohy 2010] Albohy, A.; Li, M.D.; Zheng, R.B.; Zou, C.; Cairo, C.W. Insight into substrate recognition and catalysis by the human neuraminidase 3 (NEU3) through molecular modeling and site-directed mutagenesis (2010), Glycobiology, 20, 1127-1138.
[Estevez 2011] Estevez, C.; King, D.J.; Luo, M.; Yu, Q. A single amino acid substitution in the haemagglutinin-neuraminidase protein of Newcastle disease virus results in increased fusion promotion and decreased neuraminidase activities without changes in virus pathotype (2011), J. Gen. Virol., 92, 544-551.
[Mohan 2010] Mohan, S.; McAtamney, S.; Haselhorst, T.; von Itzstein, M.; Pinto, B.M. Carbocycles related to oseltamivir as influenza virus group-1-specific neuraminidase inhibitors. Binding to N1 enzymes in the context of virus-like particles (2010), J. Med. Chem., 53, 7377-7391.
[Raab 2011] Raab, M.; Tvaroska, I. The binding properties of the H5N1 influenza virus neuraminidase as inferred from molecular modeling (2011), J. Mol. Model., 17, 1445-1456.
[Tsurudome 2011] Tsurudome, M.; Ito, M.; Nishio, M.; Nakahashi, M.; Kawano, M.; Komada, H.; Nosaka, T.; Ito, Y. Identification of domains on the fusion (F) protein trimer that influence the hemagglutinin-neuraminidase specificity of the of protein in mediating cell-cell fusion (2011), J. Virol., 85, 3153-3161.
[Yang 2011] Yang, Y.; Chang, S.; Gong, X.; Wu, J.; Liu, B. Expression, purification and characterization of low-glycosylation influenza neuraminidase in alpha-1,6-mannosyltransferase defective Pichia pastoris (2011), Mol. Biol. Rep., 39, 857-864.
[Li 2011a] Li, Y.; Cao, H.; Yu, H.; Chen, Y.; Lau, K.; Qu, J.; Thon, V.; Sugiarto, G.; Chen, X. Identifying selective inhibitors against the human cytosolic sialidase NEU2 by substrate specificity studies (2011), Mol. Biosyst., 7, 1060-1072.
[Harrison 2011] Harrison, J.A.; Kartha, K.P.; Fournier, E.J.; Lowary, T.L.; Malet, C.; Nilsson, U.J.; Hindsgaul, O.; Schenkman, S.; Naismith, J.H.; Field, R.A. Probing the acceptor substrate binding site of Trypanosoma cruzi trans-sialidase with systematically modified substrates and glycoside libraries (2011), Org. Biomol. Chem., 9, 1653-1660.
[Wu 2010] Wu, J.; Zhang, F.; Wang, M.; Xu, C.; Song, J.; Zhou, J.; Lin, X.; Zhang, Y.; Wu, X.; Tan, W.; Lu, J.; Zhao, H.; Gao, J.; Zhao, P.; Lu, J.; Wang, Y. Characterization of neuraminidases from the highly pathogenic avian H5N1 and 2009 pandemic H1N1 influenza A viruses (2010), PLoS ONE, 5, e15825.
[Li 2011b] Li, Y.; Cao, H.; Dao, N.; Luo, Z.; Yu, H.; Chen, Y.; Xing, Z.; Baumgarth, N.; Cardona, C.; Chen, X. High-throughput neuraminidase substrate specificity study of human and avian influenza A viruses (2011), Virology, 415, 12-19.
[Engibarov 2015] Engibarov, S.; Eneva, R.; Abrashev, I. Neuraminidase (sialidase) from Aeromonas sp. strain 40/02 - isolation and partial purification (2015), Ann. Microbiol., 65, 1515–1523.
[Sakarya 2014] Sakarya, S.; Gunay, N. Saccharomyces boulardii expresses neuraminidase activity selective for alpha2,3-linked sialic acid that decreases Helicobacter pylori adhesion to host cells (2014), APMIS, 122, 941-950.
[Li 2014] Li, J.; McClane, B.A. The sialidases of Clostridium perfringens type D strain CN3718 differ in their properties and sensitivities to inhibitors (2014), Appl. Environ. Microbiol., 80, 1701-1709.
[Yeung 2013] Yeung, J.H.; Telford, J.C.; Shidmoossavee, F.S.; Bennet, A.J.; Taylor, G.L.; Moore, M.M. Kinetic and structural evaluation of selected active site mutants of the Aspergillus fumigatus KDNase (sialidase) (2013), Biochemistry, 52, 9177-9186.
[Cheng 2014] Cheng, L.L.; Shidmoossavee, F.S.; Bennet, A.J. Neuraminidase substrate promiscuity permits a mutant Micromonospora viridifaciens enzyme to synthesize artificial carbohydrates (2014), Biochemistry, 53, 3982-3989.
[Park 2013] Park, K.H.; Kim, M.G.; Ahn, H.J.; Lee, D.H.; Kim, J.H.; Kim, Y.W.; Woo, E.J. Structural and biochemical characterization of the broad substrate specificity of Bacteroides thetaiotaomicron commensal sialidase (2013), Biochim. Biophys. Acta, 1834, 1510-1519.
[Kim 2014] Kim, J.H.; Ryu, Y.B.; Lee, W.S.; Kim, Y.H. Neuraminidase inhibitory activities of quaternary isoquinoline alkaloids from Corydalis turtschaninovii rhizome (2014), Bioorg. Med. Chem., 22, 6047-6052.
[Wu 2013] Wu, Y.; Bi, Y.; Vavricka, C.J.; Sun, X.; Zhang, Y.; Gao, F.; Zhao, M.; Xiao, H.; Qin, C.; He, J.; Liu, W.; Yan, J.; Qi, J.; Gao, G.F. Characterization of two distinct neuraminidases from avian-origin human-infecting H7N9 influenza viruses (2013), Cell Res., 23, 1347-1355.
[Naumov 2013] Naumov, P.; Yasuda, N.; Rabeh, W.M.; Bernstein, J. The elusive crystal structure of the neuraminidase inhibitor Tamiflu (oseltamivir phosphate): molecular details of action (2013), Chem. Commun. (Camb. ), 49, 1948-1950.
[Zeuner 2014] Zeuner, B.; Luo, J.; Nyffenegger, C.; Aumala, V.; Mikkelsen, J.D.; Meyer, A.S. Optimizing the biocatalytic productivity of an engineered sialidase from Trypanosoma rangeli for 3-sialyllactose production (2014), Enzyme Microb. Technol., 55, 85-93.
[Shiozaki 2014] Shiozaki, K.; Ryuzono, S.; Matsushita, N.; Ikeda, A.; Takeshita, K.; Chigwechokha, P.K.; Komatsu, M.; Miyagi, T. Molecular cloning and biochemical characterization of medaka (Oryzias latipes) lysosomal neu4 sialidase (2014), Fish Physiol. Biochem., 40, 1461-1472.
[Chigwechokha 2014] Chigwechokha, P.K.; Komatsu, M.; Itakura, T.; Shiozaki, K. Nile Tilapia Neu3 sialidases: molecular cloning, functional characterization and expression in Oreochromis niloticus (2014), Gene, 552, 155-164.
[Bigi 2013] Bigi, A.; Tringali, C.; Forcella, M.; Mozzi, A.; Venerando, B.; Monti, E.; Fusi, P. A proline-rich loop mediates specific functions of human sialidase NEU4 in SK-N-BE neuronal differentiation (2013), Glycobiology, 23, 1499-1509.
[Albohy 2015] Albohy, A.; Richards, M.R.; Cairo, C.W. Mapping substrate interactions of the human membrane-associated neuraminidase, NEU3, using STD NMR (2015), Glycobiology, 25, 284-293.
[Cross 2012] Cross, A.S.; Hyun, S.W.; Miranda-Ribera, A.; Feng, C.; Liu, A.; Nguyen, C.; Zhang, L.; Luzina, I.G.; Atamas, S.P.; Twaddell, W.S.; Guang, W.; Lillehoj, E.P.; Puche, A.C.; Huang, W.; Wang, L.X.; Passaniti, A.; Goldblum, S.E. NEU1 and NEU3 sialidase activity expressed in human lung microvascular endothelia: NEU1 restrains endothelial cell migration, whereas NEU3 does not (2012), J. Biol. Chem., 287, 15966-15980.
[von Grafenstein 2015] von Grafenstein, S.; Wallnoefer, H.G.; Kirchmair, J.; Fuchs, J.E.; Huber, R.G.; Schmidtke, M.; Sauerbrei, A.; Rollinger, J.M.; Liedl, K.R. Interface dynamics explain assembly dependency of influenza neuraminidase catalytic activity (2015), J. Biomol. Struct. Dyn., 33, 104-120.
[Fujisaki 2013] Fujisaki, S.; Imai, M.; Takashita, E.; Taniwaki, T.; Xu, H.; Kishida, N.; Yokoyama, M.; Sato, H.; Tashiro, M.; Odagiri, T. Mutations at the monomer-monomer interface away from the active site of influenza B virus neuraminidase reduces susceptibility to neuraminidase inhibitor drugs (2013), J. Infect. Chemother., 19, 891-895.
[Bueren-Calabuig 2014] Bueren-Calabuig, J.A.; Pierdominici-Sottile, G.; Roitberg, A.E. Unraveling the differences of the hydrolytic activity of Trypanosoma cruzi trans-sialidase and Trypanosoma rangeli sialidase: a quantum mechanics-molecular mechanics modeling study (2014), J. Phys. Chem. B, 118, 5807-5816.
[Halbherr 2015] Halbherr, S.J.; Ludersdorfer, T.H.; Ricklin, M.; Locher, S.; Berger Rentsch, M.; Summerfield, A.; Zimmer, G. Biological and protective properties of immune sera directed to influenza virus neuraminidase (2015), J. Virol., 89, 1550-1563.
[Baek 2015] Baek, Y.H.; Song, M.S.; Lee, E.Y.; Kim, Y.I.; Kim, E.H.; Park, S.J.; Park, K.J.; Kwon, H.I.; Pascua, P.N.; Lim, G.J.; Kim, S.; Yoon, S.W.; Kim, M.H.; Webby, R.J.; Choi, Y.K. Profiling and characterization of potentially multidrug-resistant influenza neuraminidase 1 (N1) strains against neuraminidase inhibitors (2015), J. Virol., 89, 287-299.
[Kurniyati 2013] Kurniyati, K.; Zhang, W.; Zhang, K.; Li, C. A surface-exposed neuraminidase affects complement resistance and virulence of the oral spirochaete Treponema denticola (2013), Mol. Microbiol., 89, 842-856.
[Khedri 2012] Khedri, Z.; Li, Y.; Cao, H.; Qu, J.; Yu, H.; Muthana, M.M.; Chen, X. Synthesis of selective inhibitors against V. cholerae sialidase and human cytosolic sialidase NEU2 (2012), Org. Biomol. Chem., 10, 6112-6120.
[Nishikawa 2012] Nishikawa, T.; Shimizu, K.; Tanaka, T.; Kuroda, K.; Takayama, T.; Yamamoto, T.; Hanada, N.; Hamada, Y. Bacterial neuraminidase rescues influenza virus replication from inhibition by a neuraminidase inhibitor (2012), PLoS ONE, 7, e45371.
[Bonardi 2014a] Bonardi, D.; Ravasio, V.; Borsani, G.; dAzzo, A.; Bresciani, R.; Monti, E.; Giacopuzzi, E. In silico identification of new putative pathogenic variants in the NEU1 sialidase gene affecting enzyme function and subcellular localization (2014), PLoS ONE, 9, e104229.
[Yang 2014] Yang, X.; Steukers, L.; Forier, K.; Xiong, R.; Braeckmans, K.; Van Reeth, K.; Nauwynck, H. A beneficiary role for neuraminidase in influenza virus penetration through the respiratory mucus (2014), PLoS ONE, 9, e110026.
[Bonardi 2014b] Bonardi, D.; Papini, N.; Pasini, M.; Dileo, L.; Orizio, F.; Monti, E.; Caimi, L.; Venerando, B.; Bresciani, R. Sialidase NEU3 dynamically associates to different membrane domains specifically modifying their ganglioside pattern and triggering Akt phosphorylation (2014), PLoS ONE, 9, e99405.
[Mozzi 2012] Mozzi, A.; Mazzacuva, P.; Zampella, G.; Forcella, M.E.; Fusi, P.A.; Monti, E. Molecular insight into substrate recognition by human cytosolic sialidase NEU2 (2012), Proteins, 80, 1123-1132.
[Gerlach 2012] Gerlach, T.; Kuehling, L.; Uhlendorff, J.; Laukemper, V.; Matrosovich, T.; Czudai-Matwich, V.; Schwalm, F.; Klenk, H.D.; Matrosovich, M. Characterization of the neuraminidase of the H1N1/09 pandemic influenza virus (2012), Vaccine, 30, 7348-7352.
[Sultana 2014] Sultana, I.; Yang, K.; Getie-Kebtie, M.; Couzens, L.; Markoff, L.; Alterman, M.; Eichelberger, M.C. Stability of neuraminidase in inactivated influenza vaccines (2014), Vaccine, 32, 2225-2230.
[Onsirisakul 2014] Onsirisakul, N.; Nakakita, S.; Boonarkart, C.; Kongchanagul, A.; Suptawiwat, O.; Puthavathana, P.; Chaichuen, K.; Kittiniyom, K.; Suzuki, Y.; Auewarakul, P. Substrate specificity of avian influenza H5N1 neuraminidase (2014), World J. Virol., 3, 30-36.
[Hunter 2018] Hunter, C.D.; Khanna, N.; Richards, M.R.; Rezaei Darestani, R.; Zou, C.; Klassen, J.S.; Cairo, C.W. Human neuraminidase isoenzymes show variable activities for 9-O-acetyl-sialoside substrates (2018), ACS Chem. Biol., 13, 922-932 .
[Gattu 2017] Gattu, S.; Crihfield, C.L.; Holland, L.A. Microscale measurements of Michaelis-Menten constants of neuraminidase with nanogel capillary electrophoresis for the determination of the sialic acid linkage (2017), Anal. Chem., 89, 929-936 .
[Tu 2018] Tu, V.; Abed, Y.; Fage, C.; Baz, M.; Boivin, G. Impact of R152K and R368K neuraminidase catalytic substitutions on in vitro properties and virulence of recombinant A(H1N1)pdm09 viruses (2018), Antiviral Res., 154, 110-115 .
[Lee 2017] Lee, Y.; Youn, H.S.; Lee, J.G.; An, J.Y.; Park, K.R.; Kang, J.Y.; Ryu, Y.B.; Jin, M.S.; Park, K.H.; Eom, S.H. Crystal structure of the catalytic domain of Clostridium perfringens neuraminidase in complex with a non-carbohydrate-based inhibitor, 2-(cyclohexylamino)ethanesulfonic acid (2017), Biochem. Biophys. Res. Commun., 486, 470-475 .
[Paolini 2017] Paolini, L.; Orizio, F.; Busatto, S.; Radeghieri, A.; Bresciani, R.; Bergese, P.; Monti, E. Exosomes secreted by hela cells shuttle on their surface the plasma membrane-associated sialidase NEU3 (2017), Biochemistry, 56, 6401-6408 .
[McCombs 2016] McCombs, J.E.; Kohler, J.J. Pneumococcal neuraminidase substrates identified through comparative proteomics enabled by chemoselective labeling (2016), Bioconjug. Chem., 27, 1013-1022 .
[Ashida 2018] Ashida, H.; Tanigawa, K.; Kiyohara, M.; Katoh, T.; Katayama, T.; Yamamoto, K. Bifunctional properties and characterization of a novel sialidase with esterase activity from Bifidobacterium bifidum (2018), Biosci. Biotechnol. Biochem., 82, 2030-2039 .
[Hata 2015] Hata, K.; Tochigi, T.; Sato, I.; Kawamura, S.; Shiozaki, K.; Wada, T.; Takahashi, K.; Moriya, S.; Yamaguchi, K.; Hosono, M.; Miyagi, T. Increased sialidase activity in serum of cancer patients Identification of sialidase and inhibitor activities in human serum (2015), Cancer Sci., 106, 383-389 .
[Huang 2015] Huang, K.; Wang, M.M.; Kulinich, A.; Yao, H.L.; Ma, H.Y.; Martinez, J.E.; Duan, X.C.; Chen, H.; Cai, Z.P.; Flitsch, S.L.; Liu, L.; Voglmeir, J. Biochemical characterisation of the neuraminidase pool of the human gut symbiont Akkermansia muciniphila (2015), Carbohydr. Res., 415, 60-65 .
[Du 2018] Du, W.; Dai, M.; Li, Z.; Boons, G.J.; Peeters, B.; van Kuppeveld, F.J.M.; de Vries, E.; de Haan, C.A.M. Substrate binding by the second sialic acid-binding site of influenza A virus N1 neuraminidase contributes to enzymatic activity (2018), J. Virol., 92, e01243-18.
[Lloren 2019] Lloren, K.K.S.; Kwon, J.J.; Choi, W.S.; Jeong, J.H.; Ahn, S.J.; Choi, Y.K.; Baek, Y.H.; Song, M.S. In vitro and in vivo characterization of novel neuraminidase substitutions in influenza A(H1N1)pdm09 virus identified using laninamivir-mediated in vitro selection (2019), J. Virol., 93, e01825-18.
[Prevato 2015] Prevato, M.; Ferlenghi, I.; Bonci, A.; Uematsu, Y.; Anselmi, G.; Giusti, F.; Bertholet, S.; Legay, F.; Telford, J.L.; Settembre, E.C.; Maione, D.; Cozzi, R. Expression and characterization of recombinant, tetrameric and enzymatically active influenza neuraminidase for the setup of an enzyme-linked lectin-based assay (2015), PLoS ONE, 10, e0135474 .
[Pokorna 2018] Pokorna, J.; Pachl, P.; Karlukova, E.; Hejdanek, J.; Rezacova, P.; Machara, A.; Hudlicky, J.; Konvalinka, J.; Kozisek, M. Kinetic, Thermodynamic, and structural analysis of drug resistance mutations in neuraminidase from the 2009 pandemic Influenza virus (2018), Viruses, 10, E339 .